Nrp1-Plxna4-Sema3a complex
Organism: Mus musculus
Source: CORUM 5.0

Subunits:
1. Nrp1
2. Plxna4
3. Sema3a